Biotin Synthesis Begins by Hijacking the Fatty Acid Synthetic Pathway
Biotin Synthesis Begins by Hijacking the Fatty Acid Synthetic Pathway. Steven Lin, et al. Nat Chem Biol. 2010 Sep;6(9):682-688. PMC2925990, F1

Pimeloyl-ACP methyl ester synthesis proceeds either artificially by acylation of ACP with the monomethyl ester of pimelate or physiologically by elongation of a primer molecule of malonyl-CoA methylated at its ω-carboxyl group by BioC. In the physiological pathway the committed step is the BioC-catalyzed SAM-dependent methylation of malonyl-CoA (or malonyl-ACP) . Malonyl-CoA methyl ester enters the fatty acid synthetic pathway as a dedicated biotin precursor and acts as primer (in place of the acetyl-CoA normally used in fatty acid synthesis) for the FabH catalyzed condensation reaction. The product of the proposed FabH reaction would be 3-ketoglutaryl-ACP methyl ester, a five-carbon dicarboxylate carrying the methyl ester moiety that allows the substrate to interact with the other fatty acid synthetic enzymes. 3-Ketoglutaryl-ACP methyl ester would be reduced by 3-ketoacyl-ACP reductase (FabG) to 3-hydroxylglutaryl-ACP methyl ester which would be dehydrated by 3-hydroxyacyl-ACP dehydratase (FabZ) to the enoyl-ACP methyl ester species. The double bond would be reduced by enoyl-ACP reductase (FabI) to give glutaryl-ACP methyl ester. The product of the first elongation cycle would then be elongated by a second decarboxylative Claisen condensation with malonyl-ACP (probably by FabB or FabF) to give 3-ketopimeloyl-ACP methyl ester which would be reduced and dehydrated as above to give pimeloyl-ACP methyl ester. BioH cleavage of the ester prevents further elongation and the resulting pimeloyl-ACP utilized by BioF to make KAPA which would begin synthesis of biotin. Abbreviations: DAPA, 7,8-diaminopelargonic acid; DTB, dethiobiotin; AMTOD, S-adenosyl-2-oxo-4-methylthiobutyric acid; SAH, S-adenosylhomocysteine; 5’-DOA, 5’-deoxyadenosine.

Automatic matches of the figure's words to Homo sapiens gene names (unchecked): MFAP1, NDUFAB1, ACSM3, AASS
